ZWINT: innate immunity interactions
Curated in InnateDB. Organism: Homo sapiens.

- CASC5 interacts with ZWINT (physical association). affinity chromatography technology, PMID 20360068; affinity chromatography technology, PMID 21199919; affinity chromatography technology, PMID 15824131; anti tag coimmunoprecipitation, epithelial cell, embryonic kidney cell line, PMID 26186194
- DSN1 interacts with ZWINT (physical association). affinity chromatography technology, PMID 15502821; affinity chromatography technology, PMID 20360068; affinity chromatography technology, PMID 15824131; anti tag coimmunoprecipitation, epithelial cell, embryonic kidney cell line, PMID 26186194
- SPC24 interacts with ZWINT (physical association). affinity chromatography technology, PMID 20360068; affinity chromatography technology, PMID 15824131; anti tag coimmunoprecipitation, epithelial cell, embryonic kidney cell line, PMID 26186194
- ZWINT interacts with FBXO28 (physical association). anti tag coimmunoprecipitation, epithelial cell, embryonic kidney cell line, PMID 26186194
- ZWINT interacts with LYRM4 (physical association). anti tag coimmunoprecipitation, epithelial cell, embryonic kidney cell line, PMID 26186194
- ZWINT interacts with MIS12 (physical association). affinity chromatography technology, PMID 15371340; affinity chromatography technology, PMID 15502821; affinity chromatography technology, PMID 20360068; affinity chromatography technology, PMID 15824131; anti tag coimmunoprecipitation, epithelial cell, embryonic kidney cell line, PMID 26186194
- ZWINT interacts with MTMR6 (physical association). anti tag coimmunoprecipitation, epithelial cell, embryonic kidney cell line, PMID 26186194
- ZWINT interacts with NDC80 (physical association). affinity chromatography technology, PMID 20360068; affinity chromatography technology, PMID 15824131; anti tag coimmunoprecipitation, epithelial cell, embryonic kidney cell line, PMID 26186194
- ZWINT interacts with NFS1 (physical association). anti tag coimmunoprecipitation, epithelial cell, embryonic kidney cell line, PMID 26186194
- ZWINT interacts with NUF2 (physical association). affinity chromatography technology, PMID 20360068; anti tag coimmunoprecipitation, epithelial cell, embryonic kidney cell line, PMID 26186194
- ZWINT interacts with PMF1 (physical association). anti tag coimmunoprecipitation, epithelial cell, embryonic kidney cell line, PMID 26186194
- ZWINT interacts with RRBP1 (physical association). affinity chromatography technology, PMID 20360068; anti tag coimmunoprecipitation, epithelial cell, embryonic kidney cell line, PMID 26186194
- ZWINT interacts with SPC25 (physical association). affinity chromatography technology, PMID 20360068; anti tag coimmunoprecipitation, epithelial cell, embryonic kidney cell line, PMID 26186194